Regulon: NorR2 regulon
Species: Vibrio fischeri ES114
Database: RegPrecise 3
Biological process: Nitrosative stress response
Effector: Nitric oxide
Regulator family: Fis
Regulator locus tag: VF_A0862
Regulog: NorR2 - Vibrionales
Regulator type: Transcription factor
Regulation mode: repressor (activator)
Size: 3 genes in 2 operons
Method: comparative genomics reconstruction; positions are relative to the first gene's start codon

Regulated operons:
- norR2. Site: TGATGTAAATTTTACATCA at -39 (score 6). Genes: norR2 (VF_A0862): anaerobic nitric oxide reductase transcription regulator, Fis family.
- hcp-hcr. Sites: TGATGTATTTATAACATCA at -225 (score 5.9); CGTAGTCATTAATACATCA at -201 (score 5.2). Genes: hcp (VF_A0863): Hydroxylamine reductase (EC 1.7.-.-); hcr (VF_A0864): NADH oxidoreductase hcr (EC 1.-.-.-).
